Candidate Homo sapiens genes, from OCR of the figure and alias matching: TOPBP1, ATM, ATR, BRCA1

Caption: Simplified diagram of the dynamic and interconnected DNA damage response network orchestrated by the signal transducing kinases ATM, ATR, and DNA-PKcs: (A) Tip60 acetylates ATM at lysine residue 3016, resulting in auto phosphorylation and activation of ATM kinase monomers. ATM phosphorylation of Chk2 and P53 leads to induction of cell cycle arrest, while ATM phosphorylation of Brca1 initiates double stranded DNA repair through homologous recombination (HR). Chk2 phosphorylation of P53 independent of ATM leads to apoptosis. (B) ATR and TopBP1 localize to sites of DNA Damage and replicative stress, where ATR phosphorylates effectors substrates. ATR mediated activation of Chk1 and P53 induce cell cycle arrest, while phosphorylation of Brca1 augments DNA end resection and single stranded DNA break repair by HR. Phosphorylation of P53 by activated Chk1 further augments cell cycle arrest. (C) DNA-PK stabilizes P53 in response to excessive genotoxic stress, inducing apoptosis. The ku70 and Ku80 subunits of the DNA-PK complex act as scaffolding adaptors for DNA-PKcs and recruitment to dsDNA lesions, where DNA-PKcs facilitates DNA repair through the error prone non-homologous end joining pathway.
Paper: The DNA Damage Response and HIV-Associated Pulmonary Arterial Hypertension. Ari Simenauer, et al. Int J Mol Sci. 2020 May;21(9):3305. PMC7246454, Figure 1
Pathway figure: DNA Damage Response and HIV-Associated Pulmonary Arterial Hypertension
